Candidate Homo sapiens genes, from OCR of the figure and alias matching: CD46, TLR1, TLR6, TLR2, MYD88, SRC, TLR9

Caption: Overview of human adenovirus induced cell signaling and downstream immune responses in human keratocytes, highlighting the centrality of Src kinase. Following engagement with the primary receptor (CD46 or GD1α) by the viral fiber protein and secondary engagement of the penton base with the αVβ1 or αVβ3 integrins, group D adenoviruses are internalized via Src-dependent, caveolin-mediated endocytosis. Following uncoating and fiber shedding, virions traffic along the microtubule network, through the microtubule organizing center (MTOC), and the viral genome enters the nucleus for replication. Adenovirus stimulates cell surface TLR2 and endosomal TLR9, which synergistically activate MyD88. MyD88 further activates Src, which then mediates multiple downstream kinases, leading to NFκB activation. This culminates in the inhibition of apoptosis and expression of pro-inflammatory genes, including IL-8 and MCP-1. A similar signaling pathway in human corneal epithelial cells has yet to be elucidated.
Paper: Disparate Entry of Adenoviruses Dictates Differential Innate Immune Responses on the Ocular Surface. Matthew R. Pennington, et al. Microorganisms. 2019 Sep;7(9):351. PMC6780103, Figure 4
Pathway figure: Human adenovirus induced cell signaling and downstream immune responses in human keratocytes, highlighting the centrality of Src kinase
